Pathway: pyridoxal 5'-phosphate salvage
Organism: Pseudomonas entomophila (strain DSM 28517 / CCUG 61470 / CECT 7985 / L48)

Class: Cofactor metabolism

Sub-pathway: pyridoxal 5'-phosphate from pyridoxal
Step 1 of 1: Pyridoxal kinase PdxY, gene pdxY (PSEEN5509), UniProt Q1I2L8, EC 2.7.1.35
  pyridoxal + ATP = pyridoxal 5'-phosphate + ADP + H(+) [RHEA:10224]
  Cofactors: Mg(2+)
  Evidence for the pathway: by sequence model

Sub-pathway: pyridoxal 5'-phosphate from pyridoxamine 5'-phosphate
Step 1 of 1: Pyridoxine/pyridoxamine 5'-phosphate oxidase, gene pdxH (PSEEN1277), UniProt Q1IDT9, EC 1.4.3.5
  pyridoxamine 5'-phosphate + O2 + H2O = pyridoxal 5'-phosphate + H2O2 + NH4(+) [RHEA:15817]
  pyridoxine 5'-phosphate + O2 = pyridoxal 5'-phosphate + H2O2 [RHEA:15149]
  Cofactors: FMN
  Evidence for the pathway: by sequence model

Sub-pathway: pyridoxal 5'-phosphate from pyridoxine 5'-phosphate
Step 1 of 1: Pyridoxine/pyridoxamine 5'-phosphate oxidase, gene pdxH (PSEEN1277), UniProt Q1IDT9, EC 1.4.3.5
  pyridoxamine 5'-phosphate + O2 + H2O = pyridoxal 5'-phosphate + H2O2 + NH4(+) [RHEA:15817]
  pyridoxine 5'-phosphate + O2 = pyridoxal 5'-phosphate + H2O2 [RHEA:15149]
  Cofactors: FMN
  Evidence for the pathway: by sequence model
